His_leader regulon
Klebsiella pneumoniae subsp. pneumoniae MGH 78578, RegPrecise 3

Biological process: Histidine biosynthesis
Regulator family: RF00514
Regulog: His_leader - Enterobacteriales
Regulator type: RNA regulatory element
Size: 8 genes in 1 operons
Method: comparative genomics reconstruction; positions are relative to the first gene's start codon

Regulated operons:
Operon hisG-hisD-hisC-hisB-hisH-hisA-hisF-hisI
  Element: CATCATCACCATCAT... at -169 (score 116.3)
  hisG (KPN_02475): ATP phosphoribosyltransferase (EC 2.4.2.17)
  hisD (KPN_02476): Histidinol dehydrogenase (EC 1.1.1.23)
  hisC (KPN_02477): Histidinol-phosphate aminotransferase (EC 2.6.1.9)
  hisB (KPN_02478): Histidinol-phosphatase (EC 3.1.3.15) / Imidazoleglycerol-phosphate dehydratase (EC 4.2.1.19)
  hisH (KPN_02479): Imidazole glycerol phosphate synthase amidotransferase subunit (EC 2.4.2.-)
  hisA (KPN_02480): Phosphoribosylformimino-5-aminoimidazole carboxamide ribotide isomerase (EC 5.3.1.16)
  hisF (KPN_02481): Imidazole glycerol phosphate synthase cyclase subunit (EC 4.1.3.-)
  hisI (KPN_02482): Phosphoribosyl-AMP cyclohydrolase (EC 3.5.4.19) / Phosphoribosyl-ATP pyrophosphatase (EC 3.6.1.31)
